Relations of Homo sapiens GLCCI1 in Comparative Toxicogenomics Database, through Pathway Commons
Pathway Commons computed the links between genes from records about chemicals. Many just mean that two genes share a chemical or a treatment in the cited papers.

GLCCI1 has its expression controlled by NOG [PMID 27188386]; PIK3CA [PMID 20453058]; PPARA [PMID 19710929].
GLCCI1 has its state changed by AQP7 [PMID 11972053, 32406909]; AQP9 [PMID 11972053, 19341753, 32406909]; AS3MT [PMID 28537708, 32406909]; CTSL [PMID 23968587, 32406909]; GSTO1 [PMID 16930657, 32406909]; OGA; PNP [PMID 12928150, 19248796, 32406909]; SLCO1B1 [PMID 16479312, 32406909].
GLCCI1 is affected by (-)-epigallocatechin 3-gallate [PMID 22079256, 35701726]; 2,3,7,8-tetrachlorodibenzodioxine [PMID 22298810, 34747641]; 2-methylcholine [PMID 21179406]; 2-palmitoylglycerol [PMID 37199045]; CGP 52608 [PMID 28238834]; FR900359 [PMID 37730182]; afimoxifene [PMID 21233418]; all-trans-retinoic acid [PMID 23724009]; arsenite(3-) [PMID 32406909]; benzo[a]pyrene diol epoxide I [PMID 19150397]; cadmium atom [PMID 31738976]; caffeine [PMID 35688186]; cisplatin [PMID 27392435]; copper(II) sulfate [PMID 19549813]; cyclosporin A [PMID 25562108]; dorsomorphin [PMID 27188386]; entinostat [PMID 26272509, 27188386]; enzyme inhibitor [PMID 23301498]; estrogen [PMID 21233418]; ethyl methanesulfonate [PMID 23649840]; formaldehyde [PMID 23649840]; hexadecanoic acid [PMID 28073184]; menadione [PMID 20044591]; methyl methanesulfonate [PMID 23649840]; nickel sulfate [PMID 22714537].
GLCCI1 is affected by panobinostat [PMID 26272509, 27188386]; paracetamol [PMID 21420995, 33387578]; phenylmercury acetate [PMID 26272509, 27188386]; pirinixic acid [PMID 19710929]; potassium chromate [PMID 22079256]; quercetin [PMID 21632981]; sodium arsenite [PMID 34032870]; sulindac sulfide [PMID 16184548]; testosterone [PMID 33359661]; trichostatin A [PMID 24935251, 26272509, 27188386]; tunicamycin [PMID 22378314]; urethane [PMID 28818685]; valproic acid [PMID 23179753, 24383497, 24935251, 25979313, 26272509, 27188386].
GLCCI1 is in a complex with G3BP1; RORA.